Reaction: 2-Acyl-sn-glycero-3-phosphoglycerol hexadecanoyl (MNXM146342) [side 1] = 2-Acyl-sn-glycero-3-phosphoglycerol hexadecanoyl (MNXM146342) [side 2]
Mass and charge balanced. Transport between compartments.

The same reaction in each source database:
- ModelSEED: 2-Acyl-sn-glycero-3-phosphoglycerol hexadecanoyl [outside] = 2-Acyl-sn-glycero-3-phosphoglycerol hexadecanoyl [inside]

Names: 2-Acyl-sn-glycero-3-phosphoglycerol (n-C16:0) transporter via facilitated diffusion (periplasm); 2-Acyl-sn-glycero-3-phosphoglycerol (n-C16:0) transporter via facilitated diffusion; 2AGPG160tipp

Source identifiers: ModelSEED rxn07956
MetaNetX MNXR135700
